1-deoxy-D-xylulose-5-phosphate synthase (gene DXS, UniProt A1A890, HMDBP13297); also called 1-deoxyxylulose-5-phosphate synthase, DXP synthase, DXPS

Organism: Escherichia coli APEC O1
EC: 2.2.1.7
Specific function: Catalyzes the acyloin condensation reaction between C atoms 2 and 3 of pyruvate and glyceraldehyde 3-phosphate to yield 1-deoxy-D-xylulose-5-phosphate (DXP).
Domains: Transket_pyr (PF02779), Transketolase_C (PF02780), DXP_synthase_N (PF13292)

Pathways:
1-deoxy-D-xylulose 5-phosphate biosynthesis; Biosynthesis of secondary metabolites (map01110); Terpenoid backbone biosynthesis (map00900); Thiamine metabolism (map00730)

Gene Ontology:
Biological process: terpenoid biosynthetic process; thiamine biosynthetic process; 1-deoxy-D-xylulose 5-phosphate biosynthetic process
Molecular function: magnesium ion binding; thiamine pyrophosphate binding; 1-deoxy-D-xylulose-5-phosphate synthase activity

References:
PMID 17293413